# LBX2
Organism: Homo sapiens
Identifier: Q6XYB7
Protein name: Transcription factor LBX2

Regulation collected from pathway and interaction resources:
AR (Androgen receptor) regulates transcription of LBX2 [HTRIdb; PMID 20610535]

Intercellular roles and location: intracellular